# putative glutamine amidotransferase
KEGG ortholog K07010

[Functional classification]
KEGG Orthology (KO) > Brite Hierarchies > Protein families: metabolism > Peptidases and inhibitors
Peptidases and inhibitors > Cysteine peptidases > Family C26: gamma-glutamyl hydrolase family

[Genes in model organisms]
Mycobacterium tuberculosis H37Rv: Rv2859c
Pseudomonas aeruginosa PAO1: spuA

[Cross-references]
COG: COG2071
